Organism: Homo sapiens

Regulation collected from pathway and interaction resources:
BMPR2 (Bone morphogenetic protein receptor type-2) acts on [this gene product] [HPRD, PhosphoPoint; PMID 15188402]
Binding partners, no direction known: LRRC45 [HuRI, IntAct; PMID 32296183]

Intercellular roles and location: intracellular

Target: CCDC89
Identifier: Q8N998
Protein name: Coiled-coil domain-containing protein 89